Possible Homo sapiens genes, matched automatically to the figure's text: FGF19, FGFR4, KLB, GAB1, FRS2, GRB2, PDK1, CTNNB1

Caption: Upon binding of FGFR4 and Klotho (KLB) to FGF19, the activated FGFR4 undergoes dimerization, either homodimeric or heterodimeric, triggering various downstream signaling pathways
Paper: Structure-based identification of potent fibroblast growth factor receptor 4 (FGFR4) inhibitors as potential therapeutics for hepatocellular carcinoma. Lin Fan, et al. PeerJ. 2025;13(NA). PMC12182054, F1
Pathway figure: FGF19-FGFR4-KLB signaling pathway
